coenzyme Q10
Mus musculus, Comparative Toxicogenomics Database, MeSH C024989

Coenzyme Q10 results in decreased expression of mRNA:
- C1qa, C4b, Ctss, Gfap, Pah, Skap2 (PMID 19555370)

Coenzyme Q10 results in increased expression of protein:
- Ccnd1, Pcna (PMID 34668565)

Interactions in context:
- [coenzyme Q10 co-treated with biochanin A co-treated with Phloretin] inhibits the reaction [[sodium arsenite co-treated with Potassium Dichromate] results in decreased activity of ACHE protein] (PMID 35547012)
- [coenzyme Q10 co-treated with TNFSF11 protein] results in increased expression of APAF1 mRNA (PMID 33754447)
- [coenzyme Q10 co-treated with TNFSF11 protein] results in increased expression of APAF1 protein (PMID 33754447)
- [coenzyme Q10 co-treated with TNFSF11 protein] results in increased expression of BAX mRNA (PMID 33754447)
- [coenzyme Q10 co-treated with TNFSF11 protein] results in increased expression of BAX protein (PMID 33754447)
- coenzyme Q10 inhibits the reaction [bisphenol A results in increased expression of BAX mRNA] (PMID 34186417)
- [coenzyme Q10 co-treated with biochanin A co-treated with Phloretin] inhibits the reaction [[sodium arsenite co-treated with Potassium Dichromate] results in decreased activity of BCHE protein] (PMID 35547012)
- coenzyme Q10 inhibits the reaction [[sodium arsenite co-treated with Potassium Dichromate] results in decreased activity of BCHE protein] (PMID 35547012)
- [coenzyme Q10 co-treated with TNFSF11 protein] results in decreased expression of BCL2 mRNA (PMID 33754447)
- [coenzyme Q10 co-treated with TNFSF11 protein] results in decreased expression of BCL2 protein (PMID 33754447)
- coenzyme Q10 inhibits the reaction [bisphenol A results in decreased expression of BCL2 mRNA] (PMID 34186417)
- [coenzyme Q10 co-treated with TNFSF11 protein] results in increased cleavage of CASP3 protein (PMID 33754447)
- coenzyme Q10 inhibits the reaction [bisphenol A results in increased expression of CASP3 mRNA] (PMID 34186417)
- coenzyme Q10 inhibits the reaction [Cisplatin results in increased expression of CASP3 protein] (PMID 20510337)
- coenzyme Q10 affects the reaction [[Hydrogen Peroxide co-treated with TNFSF11 protein] affects the activity of CAT protein] (PMID 33754447)
- [coenzyme Q10 co-treated with TNFSF11 protein] affects the activity of CAT protein (PMID 33754447)
- coenzyme Q10 promotes the reaction [Acetaminophen results in increased expression of CAT mRNA] (PMID 33271250)
- [sodium arsenite co-treated with Potassium Dichromate co-treated with Phloretin co-treated with biochanin A co-treated with coenzyme Q10] results in increased activity of CAT protein (PMID 39177155)
- [Vitamin E co-treated with coenzyme Q10] inhibits the reaction [sodium arsenite results in decreased activity of CAT protein] (PMID 29948670)
- coenzyme Q10 inhibits the reaction [Acetaminophen affects the phosphorylation of and affects the localization of CTNNB1 protein] (PMID 34668565)
- coenzyme Q10 inhibits the reaction [bisphenol A results in increased expression of and affects the localization of CTSB protein] (PMID 34186417)
- coenzyme Q10 inhibits the reaction [bisphenol A results in increased expression of CTSB mRNA] (PMID 34186417)
- coenzyme Q10 inhibits the reaction [bisphenol A results in increased expression of and affects the localization of CTSD protein] (PMID 34186417)
- coenzyme Q10 inhibits the reaction [bisphenol A results in increased expression of CTSD mRNA] (PMID 34186417)
- coenzyme Q10 inhibits the reaction [Cyclophosphamide results in decreased expression of FSHR mRNA] (PMID 31557371)
- Chloroquine inhibits the reaction [coenzyme Q10 inhibits the reaction [Acetaminophen results in increased activity of GPT protein]] (PMID 33271250)
- coenzyme Q10 inhibits the reaction [Acetaminophen results in increased activity of GPT protein] (PMID 33271250)
- coenzyme Q10 promotes the reaction [Acetaminophen results in increased expression of GPX1 mRNA] (PMID 33271250)
- coenzyme Q10 promotes the reaction [Acetaminophen results in increased phosphorylation of GSK3B protein] (PMID 34668565)
- [Valproic Acid co-treated with coenzyme Q10] inhibits the reaction [Benzene results in increased expression of IL10 protein] (PMID 35090963)
- KCNJ6 gene mutant form results in decreased abundance of coenzyme Q10 (PMID 15256069)
- coenzyme Q10 inhibits the reaction [bisphenol A results in decreased expression of LAMP2 protein] (PMID 34186417)
- coenzyme Q10 affects the reaction [[Hydrogen Peroxide co-treated with TNFSF11 protein] affects the expression of NFATC1 mRNA] (PMID 33754447)
- coenzyme Q10 affects the reaction [[Hydrogen Peroxide co-treated with TNFSF11 protein] affects the expression of NFATC1 protein] (PMID 33754447)
- [coenzyme Q10 co-treated with TNFSF11 protein] affects the expression of NFATC1 mRNA (PMID 33754447)
- [coenzyme Q10 co-treated with TNFSF11 protein] affects the expression of NFATC1 protein (PMID 33754447)
- coenzyme Q10 promotes the reaction [Acetaminophen results in increased expression of NFE2L2 mRNA] (PMID 33271250)
- coenzyme Q10 inhibits the reaction [Cisplatin results in increased expression of NOS2 protein] (PMID 20510337)
- coenzyme Q10 affects the reaction [[Hydrogen Peroxide co-treated with TNFSF11 protein] affects the expression of OSCAR mRNA] (PMID 33754447)
- coenzyme Q10 affects the reaction [[Hydrogen Peroxide co-treated with TNFSF11 protein] affects the expression of OSCAR protein] (PMID 33754447)
- [coenzyme Q10 co-treated with TNFSF11 protein] affects the expression of OSCAR mRNA (PMID 33754447)
- [coenzyme Q10 co-treated with TNFSF11 protein] affects the expression of OSCAR protein (PMID 33754447)
- coenzyme Q10 inhibits the reaction [Cyclophosphamide results in decreased expression of PCNA mRNA] (PMID 31557371)
- Chloroquine inhibits the reaction [coenzyme Q10 promotes the reaction [Acetaminophen results in increased expression of PINK1 protein]] (PMID 33271250)
- coenzyme Q10 promotes the reaction [Acetaminophen results in increased expression of PINK1 protein] (PMID 33271250)
- Chloroquine inhibits the reaction [coenzyme Q10 promotes the reaction [Acetaminophen results in increased expression of PRKN protein]] (PMID 33271250)
- coenzyme Q10 promotes the reaction [Acetaminophen results in increased expression of PRKN protein] (PMID 33271250)
- [coenzyme Q10 co-treated with Creatine] results in decreased expression of SNCA protein (PMID 19476553)
- coenzyme Q10 promotes the reaction [Acetaminophen results in increased expression of SOD2 mRNA] (PMID 33271250)
- Chloroquine inhibits the reaction [coenzyme Q10 promotes the reaction [Acetaminophen results in decreased expression of SQSTM1 protein]] (PMID 33271250)
- coenzyme Q10 promotes the reaction [Acetaminophen results in decreased expression of SQSTM1 protein] (PMID 33271250)
- coenzyme Q10 inhibits the reaction [Cisplatin results in increased expression of TNF protein] (PMID 20510337)
- coenzyme Q10 affects the reaction [[Hydrogen Peroxide co-treated with TNFSF11 protein] affects the expression of TRAF2 mRNA] (PMID 33754447)
- coenzyme Q10 affects the reaction [[Hydrogen Peroxide co-treated with TNFSF11 protein] affects the expression of TRAF2 protein] (PMID 33754447)
- [coenzyme Q10 co-treated with TNFSF11 protein] affects the expression of TRAF2 mRNA (PMID 33754447)
- [coenzyme Q10 co-treated with TNFSF11 protein] affects the expression of TRAF2 protein (PMID 33754447)
- coenzyme Q10 inhibits the reaction [Cisplatin results in increased expression of TRP53 protein] (PMID 20510337)

Effects on cell and tissue processes:
- [coenzyme Q10 co-treated with TNFSF11 protein] results in increased apoptotic process, in RAW 264.7 Cells (PMID 33754447)
- coenzyme Q10 inhibits the reaction [Acetaminophen results in increased apoptotic process], in Hepatocytes (PMID 33271250)
- coenzyme Q10 inhibits the reaction [bisphenol A results in increased apoptotic process], in Myoblasts, Cell Line (PMID 34186417)
- coenzyme Q10 inhibits the reaction [Simvastatin results in increased apoptotic process], in Colon, Cell Line, Tumor (PMID 20883752)
- [Valproic Acid co-treated with coenzyme Q10] inhibits the reaction [[Benzene affects ATP metabolic process] which results in decreased abundance of Adenosine Triphosphate], in Blood, Leukocytes, Mononuclear (PMID 35090963)
- [sodium arsenite co-treated with Potassium Dichromate co-treated with Phloretin co-treated with biochanin A co-treated with coenzyme Q10] results in increased catalase activity, in Liver (PMID 39177155)
- [[sodium arsenite co-treated with Potassium Dichromate co-treated with Phloretin co-treated with biochanin A co-treated with coenzyme Q10] results in increased catalase activity] which results in increased activity of CAT protein, in Liver (PMID 39177155)
- [coenzyme Q10 co-treated with biochanin A co-treated with Phloretin] promotes the reaction [[Potassium Dichromate affects cellular response to arsenic-containing substance] which results in decreased uptake of Arsenic], in Brain (PMID 35547012)
- coenzyme Q10 promotes the reaction [[Potassium Dichromate affects cellular response to arsenic-containing substance] which results in decreased uptake of Arsenic], in Brain (PMID 35547012)
- [coenzyme Q10 co-treated with biochanin A co-treated with Phloretin] inhibits the reaction [[sodium arsenite affects cellular response to chromate] which results in decreased uptake of Chromium], in Brain (PMID 35547012)
- coenzyme Q10 inhibits the reaction [[sodium arsenite affects cellular response to chromate] which results in decreased uptake of Chromium], in Brain (PMID 35547012)
- coenzyme Q10 promotes the reaction [decursin inhibits the reaction [[Streptozocin results in increased sensory perception of pain] which results in increased detection of mechanical stimulus involved in sensory perception of pain]], in Foot (PMID 39299373)
- [Valproic Acid co-treated with coenzyme Q10] inhibits the reaction [[Benzene results in increased detection of oxidative stress] which results in decreased abundance of Glutathione], in Plasma (PMID 35090963)
- [Valproic Acid co-treated with coenzyme Q10] inhibits the reaction [[Benzene results in increased detection of oxidative stress] which results in decreased abundance of Glutathione], in Spleen (PMID 35090963)
- [Valproic Acid co-treated with coenzyme Q10] inhibits the reaction [[Benzene results in increased detection of oxidative stress] which results in increased abundance of Malondialdehyde], in Plasma (PMID 35090963)
- coenzyme Q10 promotes the reaction [decursin inhibits the reaction [[Streptozocin results in increased sensory perception of pain] which results in increased detection of temperature stimulus involved in sensory perception of pain]], in Foot (PMID 39299373)
- [coenzyme Q10 co-treated with biochanin A co-treated with Phloretin] inhibits the reaction [[sodium arsenite co-treated with Potassium Dichromate] results in increased DNA catabolic process, endonucleolytic], in Blood Cells (PMID 35547012)
- coenzyme Q10 inhibits the reaction [[sodium arsenite co-treated with Potassium Dichromate] results in increased DNA catabolic process, endonucleolytic], in Blood Cells (PMID 35547012)
- [Phloretin co-treated with biochanin A co-treated with coenzyme Q10] inhibits the reaction [[sodium arsenite co-treated with Potassium Dichromate] results in increased DNA catabolic process, endonucleolytic], in Liver (PMID 39177155)
- coenzyme Q10 inhibits the reaction [Cyclophosphamide results in decreased embryo development], in Oocytes (PMID 31557371)
- coenzyme Q10 inhibits the reaction [Cyclophosphamide results in decreased fertilization], in Oocytes (PMID 31557371)
- coenzyme Q10 results in increased fertilization, in Oocytes (PMID 31557371)
- coenzyme Q10 inhibits the reaction [sodium arsenite results in decreased glutathione biosynthetic process], in Brain (PMID 29948670)
- [Vitamin E co-treated with coenzyme Q10] inhibits the reaction [sodium arsenite results in decreased glutathione biosynthetic process], in Brain (PMID 29948670)
- [coenzyme Q10 co-treated with biochanin A co-treated with Phloretin] inhibits the reaction [[[sodium arsenite co-treated with Potassium Dichromate] affects glutathione metabolic process] which results in decreased abundance of Glutathione], in Brain (PMID 35547012)
- [Phloretin co-treated with biochanin A co-treated with coenzyme Q10] inhibits the reaction [[[sodium arsenite co-treated with Potassium Dichromate] affects glutathione metabolic process] which results in decreased abundance of Glutathione], in Liver (PMID 39177155)
- coenzyme Q10 inhibits the reaction [[sodium arsenite co-treated with Potassium Dichromate] results in decreased glutathione transferase activity], in Liver (PMID 39177155)
- [Phloretin co-treated with biochanin A co-treated with coenzyme Q10] inhibits the reaction [[sodium arsenite co-treated with Potassium Dichromate] results in decreased glutathione transferase activity], in Liver (PMID 39177155)
- coenzyme Q10 affects the reaction [[[Hydrogen Peroxide co-treated with TNFSF11 protein] affects lipid catabolic process] which affects the abundance of Malondialdehyde], in RAW 264.7 Cells (PMID 33754447)
- [coenzyme Q10 co-treated with TNFSF11 protein] affects lipid catabolic process, in RAW 264.7 Cells (PMID 33754447)
- [[coenzyme Q10 co-treated with TNFSF11 protein] affects lipid catabolic process] which affects the abundance of Malondialdehyde, in RAW 264.7 Cells (PMID 33754447)
- [coenzyme Q10 co-treated with biochanin A co-treated with Phloretin] inhibits the reaction [[sodium arsenite co-treated with Potassium Dichromate] results in increased lipid oxidation], in Brain (PMID 35547012)
- coenzyme Q10 inhibits the reaction [[sodium arsenite co-treated with Potassium Dichromate] results in increased lipid oxidation], in Brain (PMID 35547012)
- [Phloretin co-treated with biochanin A co-treated with coenzyme Q10] inhibits the reaction [[[sodium arsenite co-treated with Potassium Dichromate] results in increased lipid oxidation] which results in increased abundance of Malondialdehyde], in Liver (PMID 39177155)
- [sodium arsenite co-treated with Potassium Dichromate co-treated with coenzyme Q10] results in increased lipid oxidation, in Liver (PMID 39177155)
- [[sodium arsenite co-treated with Potassium Dichromate co-treated with coenzyme Q10] results in increased lipid oxidation] which results in increased abundance of Malondialdehyde, in Liver (PMID 39177155)
- coenzyme Q10 inhibits the reaction [[bisphenol A results in decreased lysosomal membrane organization] which results in decreased expression of LAMP2 protein], in Myoblasts, Cell Line (PMID 34186417)
- [coenzyme Q10 co-treated with Creatine] inhibits the reaction [1-Methyl-4-phenyl-1,2,3,6-tetrahydropyridine results in increased membrane lipid catabolic process], in Brain (PMID 19476553)
- [coenzyme Q10 co-treated with Creatine] inhibits the reaction [3-nitropropionic acid results in increased membrane lipid catabolic process], in Corpus Striatum (PMID 19476553)
- coenzyme Q10 inhibits the reaction [1-Methyl-4-phenyl-1,2,3,6-tetrahydropyridine results in increased membrane lipid catabolic process], in Brain (PMID 19476553)
- coenzyme Q10 inhibits the reaction [Lipopolysaccharides results in increased membrane lipid catabolic process], in Liver (PMID 2916180)
- coenzyme Q10 inhibits the reaction [Acetaminophen results in decreased mitochondrial DNA replication], in Liver, Mitochondria (PMID 33271250)
- [Phloretin co-treated with biochanin A co-treated with coenzyme Q10] inhibits the reaction [[sodium arsenite co-treated with Potassium Dichromate] results in increased mononuclear cell migration], in Liver (PMID 39177155)
- coenzyme Q10 inhibits the reaction [Acetaminophen results in decreased NADH dehydrogenase (ubiquinone) activity], in Liver, Mitochondria (PMID 33271250)
- Chloroquine inhibits the reaction [coenzyme Q10 inhibits the reaction [Acetaminophen results in increased necrotic cell death]], in Liver (PMID 33271250)
- coenzyme Q10 inhibits the reaction [Acetaminophen results in increased necrotic cell death], in Liver (PMID 33271250)
- [Phloretin co-treated with biochanin A co-treated with coenzyme Q10] inhibits the reaction [[sodium arsenite co-treated with Potassium Dichromate] results in increased necrotic cell death], in Liver (PMID 39177155)
- coenzyme Q10 inhibits the reaction [TNFSF11 protein results in increased osteoclast differentiation], in RAW 264.7 Cells (PMID 33754447)
- coenzyme Q10 inhibits the reaction [Cyclophosphamide results in increased ovarian follicle atresia], in Ovary (PMID 31557371)
- coenzyme Q10 inhibits the reaction [Cyclophosphamide results in decreased ovarian follicle development], in Ovary (PMID 31557371)
- coenzyme Q10 results in increased positive regulation of hepatocyte proliferation, in Liver, Hepatocytes (PMID 34668565)
- coenzyme Q10 inhibits the reaction [Acetaminophen results in increased positive regulation of necrotic cell death], in Liver, Hepatocytes (PMID 34668565)
- [bisphenol A co-treated with coenzyme Q10] results in increased protein lipidation, in Myoblasts, Cell Line (PMID 34186417)
- [Chloroquine co-treated with coenzyme Q10] results in increased protein lipidation, in Myoblasts, Cell Line (PMID 34186417)
- [coenzyme Q10 co-treated with biochanin A co-treated with Phloretin] inhibits the reaction [[sodium arsenite co-treated with Potassium Dichromate] results in increased protein modification process], in Brain (PMID 35547012)
- coenzyme Q10 inhibits the reaction [[sodium arsenite co-treated with Potassium Dichromate] results in increased protein oxidation], in Liver (PMID 39177155)
- [Phloretin co-treated with biochanin A co-treated with coenzyme Q10] inhibits the reaction [[sodium arsenite co-treated with Potassium Dichromate] results in increased protein oxidation], in Liver (PMID 39177155)
- coenzyme Q10 inhibits the reaction [Cyclophosphamide results in increased reactive oxygen species biosynthetic process], in Oocytes, Intracellular Space (PMID 31557371)
- coenzyme Q10 results in decreased reactive oxygen species biosynthetic process, in Oocytes, Intracellular Space (PMID 31557371)
- coenzyme Q10 inhibits the reaction [[Acetaminophen affects reactive oxygen species metabolic process] which results in increased abundance of Reactive Oxygen Species], in Liver (PMID 33271250)
- coenzyme Q10 inhibits the reaction [[bisphenol A affects reactive oxygen species metabolic process] which results in increased abundance of Reactive Oxygen Species], in Myoblasts, Cell Line (PMID 34186417)
- coenzyme Q10 inhibits the reaction [bisphenol A affects regulation of mitochondrial membrane potential], in Myoblasts, Cell Line, Mitochondria (PMID 34186417)
- [Valproic Acid co-treated with coenzyme Q10 co-treated with Benzene] affects regulation of T cell proliferation, in Blood, Leukocytes, Mononuclear (PMID 35090963)
- [Valproic Acid co-treated with coenzyme Q10 co-treated with Benzene] affects regulation of T cell proliferation, in Spleen, B-Lymphocytes (PMID 35090963)
- [Valproic Acid co-treated with coenzyme Q10] inhibits the reaction [Benzene affects regulation of T cell proliferation], in Thymus Gland, T-Lymphocytes (PMID 35090963)
- coenzyme Q10 inhibits the reaction [Simvastatin results in increased response to oxidative stress], in Colon, Cell Line, Tumor (PMID 20883752)
- coenzyme Q10 affects the reaction [[Hydrogen Peroxide co-treated with TNFSF11 protein] affects superoxide dismutase activity], in RAW 264.7 Cells (PMID 33754447)
- [coenzyme Q10 co-treated with biochanin A co-treated with Phloretin] inhibits the reaction [[sodium arsenite co-treated with Potassium Dichromate] results in decreased superoxide dismutase activity], in Brain (PMID 35547012)
- [coenzyme Q10 co-treated with TNFSF11 protein] affects superoxide dismutase activity, in RAW 264.7 Cells (PMID 33754447)
- coenzyme Q10 inhibits the reaction [[sodium arsenite co-treated with Potassium Dichromate] results in decreased superoxide dismutase activity], in Brain (PMID 35547012)
- [Phloretin co-treated with biochanin A co-treated with coenzyme Q10] inhibits the reaction [[sodium arsenite co-treated with Potassium Dichromate] results in decreased superoxide dismutase activity], in Liver (PMID 39177155)
- [Valproic Acid co-treated with coenzyme Q10] inhibits the reaction [Benzene results in decreased superoxide dismutase activity], in Plasma (PMID 35090963)
- [Valproic Acid co-treated with coenzyme Q10] inhibits the reaction [Benzene results in decreased superoxide dismutase activity], in Spleen (PMID 35090963)
- [Valproic Acid co-treated with coenzyme Q10] inhibits the reaction [Benzene results in decreased superoxide dismutase activity], in Thymus Gland (PMID 35090963)
- [Acetaminophen affects ubiquinone biosynthetic process] which results in decreased abundance of coenzyme Q10, in Liver (PMID 33271250)
- 4-hydroxybenzoic acid affects the reaction [[lipopolysaccharide, E coli O55-B5 affects ubiquinone metabolic process] which affects the abundance of coenzyme Q10], in Lung (PMID 39389441)
- 4-hydroxybenzoic acid affects the reaction [[lipopolysaccharide, E coli O55-B5 affects ubiquinone metabolic process] which affects the abundance of coenzyme Q10], in Serum (PMID 39389441)
- 4-hydroxybenzoic acid affects the reaction [[lipopolysaccharide, E coli O55-B5 affects ubiquinone metabolic process] which affects the abundance of coenzyme Q10], in Bone Marrow, Macrophages, Intracellular Space (PMID 39389441)
- [lipopolysaccharide, E coli O55-B5 affects ubiquinone metabolic process] which affects the abundance of coenzyme Q10, in Lung (PMID 39389441)
- [lipopolysaccharide, E coli O55-B5 affects ubiquinone metabolic process] which affects the abundance of coenzyme Q10, in Serum (PMID 39389441)
- [lipopolysaccharide, E coli O55-B5 affects ubiquinone metabolic process] which affects the abundance of coenzyme Q10, in Bone Marrow, Macrophages, Intracellular Space (PMID 39389441)
